Organism: Pseudomonas aeruginosa PAO1
Location: Cytoplasmic Membrane

## Reactions
RNase G degradation substrate mRNA + H2O => 2 a single-stranded RNA
a polycistronic tRNA precursor + H2O => a tRNA precursor with a 5' extension and a long 3' trailer + a partially processed polycistronic tRNA precursor
9S rRNA + 2 H2O => 5S rRNA + 2 a single-stranded RNA
RNase E degradation substrate mRNA + n H2O => n a single-stranded RNA
RNase E mRNA processing substrate + n H2O => RNase E processing product mRNA + n a single-stranded RNA
a tRNA precursor with a 5' extension + H2O => an uncharged tRNA + a single-stranded RNA
Water => Nucleoside-Monophosphates
a polycistronic tRNA precursor + H2O => a tRNA precursor with a 5' extension and a short 3' extension + a partially processed polycistronic tRNA precursor
Water => 3-Prime-Ribonucleoside-Monophosphates + 3-phosphooligonucleotides

Protein: probable ribonuclease (PA0951); also called rbn